# TGFB1 (transforming growth factor beta 1) (part 4 of 8)

Organism: Homo sapiens
Source: CollecTRI2
Regulator class: candidate transcription cofactor
Content: signed links from curated resources and from text mining of abstracts (ExTRI2); counts in brackets are statements of an increase or a decrease

Activated targets, continued:
- MKX: ExTRI2; PMID 35635083
- MLKL: ExTRI2; PMID 35359416
- MLXIPL: ExTRI2; PMID 25284588
- MMP10: ExTRI2 (18 up, 0 down); PMID 19935709, 26861993, 17587817, 11069614, 22926518, 20204159, 17515947, 11237387 and 1 more
- MMP11: ExTRI2 (10 up, 0 down); PMID 16714330, 11250937, 17234158, 22466340, 17594488, 15272933, 21067565
- MMP13: ExTRI2 (117 up, 30 down); PMID 9009143, 30951775, 16130384, 28419442, 18709334, 11292680, 12270924, 36127361 and 91 more
- MMP14: ExTRI2 (29 up, 5 down); PMID 22104964, 16849548, 15194465, 24618373, 19243022, 27872091, 21057545, 17187779 and 22 more
- MMP16: ExTRI2 (4 up, 1 down); PMID 25017509, 16933466, 23251524
- MMP2: ExTRI2, GOA (306 up, 39 down); PMID 22269326, 14644155, 25539192, 25708985, 25451097, 14666694, 16961295, 15194465 and 270 more
- MMP20: ExTRI2 (8 up, 0 down); PMID 24495128, 19462458, 29535349, 12648263, 24319098
- MMP24: ExTRI2; PMID 21067565
- MMP26: ExTRI2 (3 up, 0 down); PMID 28337662, 15816845, 17873896
- MMP3: ExTRI2 (37 up, 24 down); PMID 26075533, 30076848, 23583823, 10508223, 2833548, 25063530, 17720720, 35453712 and 42 more
- MMP9: ExTRI2, GOA (322 up, 52 down); PMID 22269326, 28819116, 11310848, 15086314, 23275087, 25708985, 34381878, 17828308 and 255 more
- MMRN1: ExTRI2 (4 up, 0 down); PMID 21546528, 8585898, 34302427, 29321510, 26342086, 23251524, 30015862, 28637791
- MORC2: ExTRI2 (2 up, 0 down); PMID 36142569
- MPO: ExTRI2; PMID 37591407
- MPRIP: ExTRI2; PMID 19838175
- MRC1: ExTRI2 (8 up, 2 down); PMID 32296307, 34337052, 25203596, 18285406, 35592891, 34818962, 33614685, 32575834
- MRPL41: ExTRI2; PMID 10767578
- MSI1: ExTRI2; PMID 33576874
- MSI2: ExTRI2 (2 up, 0 down); PMID 36345938
- MSN: ExTRI2 (3 up, 0 down); PMID 25406076, 23583046
- MSR1: ExTRI2 (4 up, 2 down); PMID 22715062, 14741692, 26578886, 10706585
- MSS51: ExTRI2; PMID 37002920, 26634192
- MSTN: ExTRI2 (15 up, 6 down); PMID 16077203, 17597062, 16885393, 18059617, 19902258, 29035972, 18422491, 26504741 and 30 more
- MSX2: ExTRI2 (2 up, 1 down); PMID 32248833, 18021172, 17727833, 15114130, 17334330, 7848824, 9521901, 23042286
- MTA1: ExTRI2 (7 up, 0 down); PMID 17469181, 21258411, 34531686, 32187849, 31811272
- MTDH: ExTRI2 (4 up, 0 down); PMID 30890502, 23640911, 26909607
- MTHFD1L (methylenetetrahydrofolate dehydrogenase (NADP+ dependent) 1 like): ExTRI2; PMID 37986788
- MTHFD2: ExTRI2 (2 up, 0 down); PMID 23295955, 37986788
- MTOR: ExTRI2 (21 up, 3 down); PMID 26884601, 30896852, 19846571, 28318921, 29397070, 33428109, 34233154, 23362262 and 20 more
- MUC1: ExTRI2 (6 up, 1 down); PMID 20603212, 2680064, 10567695, 32812123, 22945649
- MUC2: ExTRI2 (4 up, 0 down); PMID 12237307, 12686724, 17951506
- MUC5AC: ExTRI2 (9 up, 8 down); PMID 33510050, 14570593, 19245428, 12734193, 26599511, 34289987, 23249391, 33532463 and 4 more
- MUC5B: ExTRI2; PMID 23249391, 32812123
- MUTYH: ExTRI2; PMID 26576226
- MXD1: ExTRI2 (8 up, 1 down); PMID 21345218, 19766114, 11709721, 12824180, 18268325, 8774881
- MXD4: ExTRI2 (2 up, 0 down); PMID 11420421
- MXRA5: ExTRI2 (2 up, 0 down); PMID 27599751
- MYB: ExTRI2 (5 up, 1 down); PMID 9989795, 9024776, 22101269, 30158641, 7543418, 36845743
- MYBBP1A: ExTRI2; PMID 11160820
- MYH11 (myosin heavy chain 11): ExTRI2 (17 up, 2 down); PMID 16310342, 10631812, 18190643, 22886954, 32342520, 31062257, 17349852, 34813022 and 11 more
- MYH15 (myosin heavy chain 15): ExTRI2; PMID 31113982
- MYH7: ExTRI2 (4 up, 4 down); PMID 15056073, 16125722, 16183734, 15865050, 31325434
- MYL12B: ExTRI2; PMID 29071730
- MYL2: ExTRI2 (4 up, 1 down); PMID 34031187, 18500484, 30995718, 29752408, 34560089, 20041033
- MYL9: ExTRI2; PMID 36920729
- MYLK: ExTRI2 (2 up, 0 down); PMID 29695674, 9887984
- MYLK3: ExTRI2; PMID 21358594
- MYO10 (myosin X): ExTRI2; PMID 29934580
- MYO18A: ExTRI2 (5 up, 0 down); PMID 12829915, 27234387, 21368882, 12814935, 14965474
- MYO1C: ExTRI2; PMID 33908271
- MYOC: ExTRI2 (4 up, 1 down); PMID 12150989, 9176893, 12219254, 10509652, 17129994
- MYOCD: ExTRI2, SIGNOR (25 up, 1 down); PMID 21673106, 23220114, 17292825, 21402709, 17495540, 35369286, 19784879, 34610220 and 9 more
- NAB2: ExTRI2 (2 up, 0 down); PMID 19888474
- NANOG: ExTRI2 (23 up, 4 down); PMID 21044011, 35931939, 18682241, 20026903, 25707005, 25301732, 21929801, 35022275 and 19 more
- NCAM1: ExTRI2 (19 up, 7 down); PMID 8981392, 10349837, 2380247, 15084492, 35216502, 22732936, 12198406, 8701984 and 12 more
- NCAN: ExTRI2 (8 up, 1 down); PMID 24519742, 25446723, 34449046, 21895657, 15968632, 30660821
- NCOR2: ExTRI2; PMID 30711747
- NDFIP1: ExTRI2 (4 up, 0 down); PMID 22080920, 36800849
- NDP: ExTRI2; PMID 33189676
- NDRG1: ExTRI2 (5 up, 2 down); PMID 35884930, 22453918, 26419593, 36594086
- NEAT1: ExTRI2; PMID 33495816
- NEDD9: ExTRI2 (7 up, 0 down); PMID 12189134, 19587023, 19838175, 27336669, 24728978, 32603782, 12957830
- NEK7: ExTRI2; PMID 35138513
- NELFCD: ExTRI2; PMID 8104796
- NELL1 (neural EGFL like 1): ExTRI2; PMID 16936265
- NES (nestin): ExTRI2 (12 up, 4 down); PMID 33217494, 16303944, 22993065, 34021738, 29274061, 30006805, 7529590, 30258943 and 3 more
- NET1: ExTRI2 (7 up, 2 down); PMID 11278519, 21986943, 20547485, 37766986
- NEU3: ExTRI2 (2 up, 1 down); PMID 36821384, 32102576
- NEUROG3: ExTRI2; PMID 31921861
- NF1: ExTRI2 (4 up, 0 down); PMID 9506441, 1764077
- NFAT5: ExTRI2 (4 up, 0 down); PMID 25644113, 19961337, 35836925, 29794013
- NFATC1: ExTRI2 (9 up, 4 down); PMID 31991837, 18060870, 24519885, 34484664, 25431176, 27639060, 35974042, 30225379
- NFATC2: ExTRI2 (2 up, 1 down); PMID 34484664, 34687766, 30543834
- NFATC3: ExTRI2; PMID 29218112
- NFIX: ExTRI2; PMID 29700358
- NFKBIZ: ExTRI2 (2 up, 0 down); PMID 26019294, 26163261
- NGF: ExTRI2 (81 up, 5 down); PMID 34301215, 17305717, 25397406, 29901090, 19639490, 2129862, 31077183, 25529198 and 34 more
- NID1: ExTRI2 (3 up, 0 down); PMID 10551394, 8690404, 25531564
- NKILA: ExTRI2; PMID 35730575, 28412955
- NKX2-5: ExTRI2 (4 up, 0 down); PMID 18500484, 15883211, 18158919
- NKX3-2 (NK3 homeobox 2): ExTRI2 (2 up, 0 down); PMID 28315334, 25294938
- NLRC5 (NLR family CARD domain containing 5): ExTRI2 (4 up, 0 down); PMID 28713900, 31293340, 29608899
- NLRP3: ExTRI2 (11 up, 1 down); PMID 31326388, 27093923, 26968633, 35138513, 23264657, 33714286, 32117956, 24841199 and 4 more
- NME1: ExTRI2 (3 up, 1 down); PMID 8712696, 19837676, 7554087, 32860079
- NME2: ExTRI2 (2 up, 0 down); PMID 19837676, 25573148
- NNMT: ExTRI2 (2 up, 0 down); PMID 29974846, 20110558, 18058603
- NODAL: ExTRI2 (7 up, 1 down); PMID 24370825, 10678167, 21205391, 22508696, 24465741, 9348041, 10349618, 8429908 and 7 more
- NOG: ExTRI2 (5 up, 3 down); PMID 21611961, 26765958, 30817928, 9854046, 30899078, 36443839, 27468266, 19553596
- NOS3: ExTRI2 (27 up, 12 down); PMID 24771066, 12411395, 9714139, 11384198, 17496059, 28253310, 32702443, 9150451 and 27 more
- NOTCH1: ExTRI2 (33 up, 3 down); PMID 36972789, 34396798, 26432290, 36793762, 32149762, 23704950, 31585906, 34821087 and 22 more
- NOTCH3: ExTRI2 (12 up, 4 down); PMID 27248323, 30081092, 29170450, 30430898, 22493555, 20651241, 17981798, 29393435 and 2 more
- NOVA1: ExTRI2; PMID 34332183
- NOX1: ExTRI2 (5 up, 1 down); PMID 18848961, 27200149, 36544529, 17407446, 25982278, 22427664, 17085464
- NOX3: ExTRI2; PMID 21968503
- NOX4: ExTRI2 (225 up, 8 down); PMID 32576959, 25175743, 24629065, 27576730, 34112817, 28605812, 30470772, 26096997 and 152 more
- NPPA: ExTRI2 (14 up, 1 down); PMID 18158919, 15465036, 29931944, 8690708, 16125722, 22236509, 24827470, 11330825 and 6 more
- NPPB: ExTRI2 (7 up, 0 down); PMID 8089605, 8027223, 31766450, 16125722, 9396478
- NPPC: ExTRI2 (13 up, 0 down); PMID 36463362, 31332164, 20802130, 10947953, 36834527, 7908295, 8762201, 7768034 and 1 more
- NPY (neuropeptide Y): ExTRI2; PMID 31999643, 34628054
- NR0B2: ExTRI2 (4 up, 0 down); PMID 21968712, 31050726, 34638417, 19593819
- NR1H3: ExTRI2 (2 up, 1 down); PMID 20057170, 26041473, 32791419
- NR1I2: ExTRI2 (3 up, 0 down); PMID 31739702
- NR2F1: ExTRI2 (2 up, 0 down); PMID 35176421, 35082283
- NR3C1: ExTRI2 (2 up, 1 down); PMID 22300324, 29654633, 8823500
- NR4A2: ExTRI2 (2 up, 1 down); PMID 32043204, 26713258, 25233862
- NR6A1: ExTRI2; PMID 36136852
- NREP: ExTRI2 (5 up, 0 down); PMID 29580921, 32411720, 22928164, 38179126, 27906099, 27093932
- NRP2: ExTRI2 (12 up, 2 down); PMID 32038994, 36306654, 28418877, 26573807, 24121493, 19736548, 21747928, 28804523
- NT5E: ExTRI2 (48 up, 0 down); PMID 26251265, 33609609, 23199317, 30696359, 26499073, 32289379, 28680754, 32312837 and 23 more
- NTN1: ExTRI2; PMID 31615030
- NTRK2: ExTRI2 (6 up, 1 down); PMID 11746354, 30641914, 21330466, 36800849, 33971385
- NUAK1 (NUAK family kinase 1): ExTRI2 (7 up, 0 down); PMID 30622137, 35320001, 34326372, 34282782, 22266139, 16014625
- NUAK2: ExTRI2 (3 up, 0 down); PMID 30622137, 34282782
- NUCB2: ExTRI2 (3 up, 0 down); PMID 37169340
- NUCLEOLIN: ExTRI2; PMID 22033265
- NUMB: ExTRI2 (3 up, 0 down); PMID 29362432, 25941814, 33486098
- NUPR1: ExTRI2 (2 up, 0 down); PMID 22738338
- OAT: ExTRI2; PMID 11222476
- OCIAD2 (OCIA domain containing 2): ExTRI2 (2 up, 0 down); PMID 24949437
- ODC1: ExTRI2 (11 up, 9 down); PMID 8344985, 11180396, 9784414, 11222476, 7718766, 15922661, 10728361, 20603835 and 4 more
- OFD1: ExTRI2; PMID 19543271
- OGA: ExTRI2 (2 up, 1 down); PMID 33076718, 8915770
- OGG1: ExTRI2; PMID 32808374
- OLFM2: ExTRI2 (3 up, 0 down); PMID 21949838, 25298399
- OLFML3: ExTRI2 (3 up, 0 down); PMID 30093905, 34884869, 35695814
- OLR1: ExTRI2 (11 up, 1 down); PMID 28315789, 10749696, 15271788, 16631603, 25250731, 18182394, 19132753, 11507327 and 2 more
- OMD (osteomodulin): ExTRI2, SIGNOR (4 up, 4 down); PMID 16970923, 12489179, 35184400
- OPRL1: ExTRI2; PMID 18453574
- ORAI1: ExTRI2 (8 up, 0 down); PMID 27441368, 24043696, 34055617, 34063470, 29551286
- ORC1: ExTRI2; PMID 27052477
- OSCP1: ExTRI2; PMID 28791396
- OTUB1: ExTRI2 (3 up, 0 down); PMID 36976509, 31879190
- OTUD4: ExTRI2; PMID 32973272
- P2RY12: ExTRI2 (2 up, 0 down); PMID 20681951, 35791881
- P4HA3: ExTRI2 (2 up, 0 down); PMID 25779936, 34168290
- PAEP: ExTRI2; PMID 30535430
- PAGE4: ExTRI2 (2 up, 0 down); PMID 17113629
- PAH: ExTRI2; PMID 1328634
- PAK1 (p21 (RAC1) activated kinase 1): ExTRI2; PMID 25746720
- PAK2: ExTRI2 (9 up, 0 down); PMID 19846571, 19289088, 15629889, 35332167, 14612425, 23425030, 17440079
- PAK4: ExTRI2; PMID 31938428
- PALLD: ExTRI2 (6 up, 0 down); PMID 27367503, 16794588, 27088725, 25573828, 31703702, 33589694
- PAM (peptidylglycine alpha-amidating monooxygenase): ExTRI2; PMID 8344211
- PANX1: ExTRI2 (4 up, 0 down); PMID 31666990
- PANX3: ExTRI2; PMID 30389492
- PAPPA: ExTRI2 (6 up, 0 down); PMID 12817760, 14962808, 35098542, 22709655
- PAPSS2 (3'-phosphoadenosine 5'-phosphosulfate synthase 2): ExTRI2; PMID 27929080, 22394585
- PARD6A (par-6 family cell polarity regulator alpha): ExTRI2; PMID 18343818, 31914615
- PARD6B: ExTRI2; PMID 36185374
- PARK7: ExTRI2 (3 up, 1 down); PMID 21823007, 19144047, 35835217, 34093596
- PARP1: ExTRI2 (4 up, 1 down); PMID 26873485, 22073128, 29431122, 33744867, 10438500
- PARP3: ExTRI2; PMID 27579892
- PARPBP: ExTRI2; PMID 10491650
- PAWR: ExTRI2 (3 up, 0 down); PMID 24503536
- PAX7: ExTRI2 (2 up, 0 down); PMID 27610551, 31394426, 25878769, 31941005, 32398787
- PBK: ExTRI2 (2 up, 0 down); PMID 31757421, 32828273
- PBXIP1: ExTRI2 (2 up, 1 down); PMID 28075456, 27178820, 29620271
- PCA3: ExTRI2; PMID 31468286
- PCAT7: ExTRI2; PMID 31925912
- PCMT1: ExTRI2; PMID 21841813
- PCNA: ExTRI2 (21 up, 8 down); PMID 31105783, 7794796, 17901902, 7788856, 28529566, 20048602, 23317878, 34179114 and 22 more
- PCOLCE: ExTRI2 (2 up, 0 down); PMID 9303490, 10772948, 24168656
- PCSK1 (proprotein convertase subtilisin/kexin type 1): ExTRI2 (4 up, 1 down); PMID 20930330, 14709802, 2685108, 11081197
- PCSK9: ExTRI2; PMID 35508610
- PDCD4: ExTRI2 (10 up, 2 down); PMID 24334270, 20471435, 16682950, 17286809, 33442866, 25145934, 20602797, 21751366 and 2 more
- PDCD5: ExTRI2 (2 up, 1 down); PMID 37345556, 30899411, 33438379
- PDE1A: ExTRI2 (2 up, 0 down); PMID 19672103, 22012077
- PDE4A: ExTRI2 (3 up, 0 down); PMID 19759179
- PDE4D: ExTRI2 (6 up, 0 down); PMID 30742476, 37735782, 33032603, 35594380, 19759179
- PDGFA: ExTRI2 (24 up, 1 down); PMID 1694856, 17130832, 14726474, 2745561, 3479682, 3478335, 9049853, 16439802 and 14 more
- PDGFB: ExTRI2 (62 up, 2 down); PMID 10828062, 7683921, 8364887, 16308570, 7593201, 22004089, 2655888, 1309437 and 32 more
- PDGFC: ExTRI2 (4 up, 0 down); PMID 16439802, 25280005, 31004519, 15911618
- PDGFD: ExTRI2 (3 up, 3 down); PMID 23585135, 25280005, 28035069
- PDGFRA: ExTRI2 (9 up, 9 down); PMID 11776032, 15708558, 8997257, 8188675, 31434718, 7546780, 22543129, 23577108 and 4 more
- PDGFRB: ExTRI2 (14 up, 5 down); PMID 7806159, 27645114, 28426709, 34641723, 26905437, 23441134, 11395022, 29119737 and 14 more
- PDK1: ExTRI2 (4 up, 0 down); PMID 14610066, 28318921, 33152664, 24796928
- PDLIM3: ExTRI2 (2 up, 0 down); PMID 27720690, 15934312
- PDPK1: ExTRI2; PMID 32454849, 30106127
- PDPN: ExTRI2 (23 up, 1 down); PMID 27391558, 18158922, 22840788, 24769314, 22189341, 29577431, 29719198, 37898647 and 6 more
- PDX1: ExTRI2 (2 up, 0 down); PMID 10672004, 15938710
- PEA15: ExTRI2 (2 up, 0 down); PMID 22281705
- PEAK1: ExTRI2; PMID 26267863
- PECAM1 (platelet and endothelial cell adhesion molecule 1): ExTRI2 (17 up, 12 down); PMID 7930623, 18466611, 28607031, 32235811, 37007585, 12616538, 30196283, 24944596 and 17 more
- PELI1: ExTRI2; PMID 34504806
- PENK: ExTRI2 (2 up, 0 down); PMID 9357452, 11268407
- PEPD (peptidase D): ExTRI2; PMID 25772062
- PEX11B: ExTRI2; PMID 33195217
- PEX13: ExTRI2; PMID 33864298, 36521562
- PEX14: ExTRI2; PMID 33864298
- PEX19: ExTRI2; PMID 33864298
- PF4: ExTRI2; PMID 1868892
- PFDN1 (prefoldin subunit 1): ExTRI2; PMID 27694898
- PFKFB3: ExTRI2 (11 up, 0 down); PMID 28161638, 28834297, 37162556, 37626891, 37795602, 36635651, 37509108
- PFKFB4: ExTRI2 (2 up, 0 down); PMID 37707291
- PFKL (phosphofructokinase, liver type): ExTRI2; PMID 37552767
- PFKP: ExTRI2, GOA (2 up, 0 down); PMID 28467929, 38086793
- PGF: ExTRI2 (6 up, 0 down); PMID 31034502, 26090865, 23441128, 10951273, 16341703
- PGP (phosphoglycolate phosphatase): ExTRI2 (3 up, 0 down); PMID 28918673, 26877779, 15206827
- PGS1: ExTRI2 (2 up, 0 down); PMID 1870448, 8138592, 8301216
- PHF14: ExTRI2; PMID 28045076
- PHF20: ExTRI2; PMID 36598702
- PHGDH: ExTRI2 (3 up, 0 down); PMID 29019702, 27836973
- PHLDB2: ExTRI2; PMID 31346319
- PHOX2B: ExTRI2; PMID 32938678
- PHPT1: ExTRI2 (2 up, 0 down); PMID 29098317
- PIAS4: ExTRI2 (3 up, 0 down); PMID 12815042, 22829926
- PIEZO1: ExTRI2 (2 up, 0 down); PMID 35230979, 34722630
- PIK3CA: ExTRI2 (2 up, 4 down); PMID 31522336, 31888636, 30257992, 11511096
- PIK3CB: ExTRI2; PMID 31522336
- PIK3CD: ExTRI2 (4 up, 1 down); PMID 31522336, 29759484, 24716596, 22433439
- PIK3R1: ExTRI2 (5 up, 3 down); PMID 9435577, 31522336, 15153523, 18625725, 19056678, 34356525, 19143758
- PIK3R2: ExTRI2; PMID 25824462, 24349482
- PIN1: ExTRI2 (3 up, 1 down); PMID 34786049, 25786122, 28214206, 19920136
- PITX2: ExTRI2; PMID 16403239, 29367577, 21818549
- PKM: ExTRI2 (11 up, 1 down); PMID 34930376, 35232222, 28446743, 27573422, 30756445, 26546436, 35013150, 35173832 and 2 more
- PKN1: ExTRI2 (4 up, 0 down); PMID 15980430, 25120372, 17374997
- PKNOX2: ExTRI2 (2 up, 1 down); PMID 34311199, 30515693
- PLA2G1B: ExTRI2 (5 up, 2 down); PMID 2246323, 8280164, 10771099, 1611299, 9681442, 15192102, 8874384, 10783127
- PLAGL1: ExTRI2; PMID 24705559
- PLAU: ExTRI2 (142 up, 25 down); PMID 17264880, 9461122, 1536945, 7684044, 27723266, 10455907, 29086689, 21798735 and 94 more
- PLAUR: ExTRI2 (49 up, 3 down); PMID 25694039, 15040011, 27723266, 9288157, 8283034, 22150316, 10224501, 1655420 and 26 more
- PLEK2: ExTRI2 (4 up, 0 down); PMID 34601488, 36928924, 31498891
- PLK1: ExTRI2 (3 up, 0 down); PMID 36793862, 32463161, 34270095
- PLN: ExTRI2 (4 up, 0 down); PMID 30996235, 24835503
- PLOD1: ExTRI2; PMID 26185036, 19231972
- PLOD2: ExTRI2 (18 up, 1 down); PMID 24285264, 26185036, 26432637, 31391253, 24192939, 29072684, 17076892, 28415047 and 8 more
- PLXNC1: ExTRI2 (2 up, 0 down); PMID 17485510, 28786275
- PMAIP1: ExTRI2; PMID 30285803
- PMEPA1 (prostate transmembrane protein, androgen induced 1): ExTRI2 (38 up, 4 down); PMID 33608500, 20889500, 25482449, 28802000, 24438557, 26927372, 25982816, 23615405 and 21 more
- PMFBP1: ExTRI2; PMID 14647402
- PML: ExTRI2 (4 up, 0 down); PMID 15356634, 36778116, 7535592
- PMP22: ExTRI2 (3 up, 0 down); PMID 33675896, 15995147
- PNPLA3: ExTRI2 (4 up, 0 down); PMID 34879108, 33218077, 27742777
- PODXL: ExTRI2 (3 up, 0 down); PMID 21533279, 32587323, 34440856
- POGLUT1: ExTRI2; PMID 25009645
- POLE4: ExTRI2 (2 up, 0 down); PMID 17217620
- POSTN: ExTRI2 (121 up, 2 down); PMID 37021273, 21367774, 19533256, 24004653, 20531985, 24690594, 36299324, 25870205 and 79 more
- POTEF: ExTRI2 (4 up, 2 down); PMID 11835802, 19118450, 16961295, 10749696, 10079265, 9815113, 1705121, 1698783
- POU1F1: ExTRI2 (2 up, 0 down); PMID 20930330, 1779973
- POU3F3: ExTRI2; PMID 30602452
- POU4F2: ExTRI2; PMID 9582431
- POU5F1 (POU class 5 homeobox 1): ExTRI2 (20 up, 5 down); PMID 35022275, 25301732, 26675296, 35931939, 21798248, 34021738, 28105240, 29995950 and 17 more
- PPARGC1A (PPARG coactivator 1 alpha): ExTRI2 (7 up, 4 down); PMID 29913155, 32482644, 31095524, 29931197, 35013155, 35897813, 25648888, 31527052 and 4 more
- PPHLN1 (periphilin 1): ExTRI2; PMID 18005957
- PPP1CA: ExTRI2; PMID 16571110
- PPP1R12A: ExTRI2 (3 up, 0 down); PMID 23598865, 29071730, 18996357
- PPP1R14A: ExTRI2; PMID 29695674
- PPP2CA (protein phosphatase 2 catalytic subunit alpha): ExTRI2; PMID 32598969
- PPP2R1A: ExTRI2; PMID 14580254, 28586109
- PPP3CA: ExTRI2 (27 up, 1 down); PMID 28750181, 16616811, 23457573, 26693911, 20056838, 14726474, 24037310, 16311085 and 14 more
- PRC1: ExTRI2; PMID 30489086
- PREX1: ExTRI2 (2 up, 0 down); PMID 31933512, 27173636
- PRG4: ExTRI2 (40 up, 7 down); PMID 28716756, 25398329, 32576959, 27696338, 21041994, 33712729, 22776731, 24116978 and 27 more
- PRKAA2: ExTRI2 (2 up, 0 down); PMID 33173986, 26419593, 34808537, 29462799
- PRKAB1: ExTRI2 (2 up, 1 down); PMID 28069811, 32705260, 22294055, 27688165
- PRKACA: ExTRI2 (2 up, 0 down); PMID 27829645, 20037602
- PRKCA: ExTRI2 (11 up, 2 down); PMID 25724832, 20684793, 19672103, 12967633, 17654516, 31543517, 9348191, 28747378 and 2 more
- PRKCB: ExTRI2 (2 up, 0 down); PMID 31888636, 28747378
- PRKCD: ExTRI2 (9 up, 3 down); PMID 23988089, 8809041, 22283839, 12759229, 15741186, 17325033, 15133032, 9225067
- PRKCG: ExTRI2 (6 up, 1 down); PMID 9084648, 12063164, 9875418, 12967633
- PRKDC: ExTRI2 (2 up, 0 down); PMID 31807020, 9218876
- PRMT1: ExTRI2 (2 up, 0 down); PMID 30530593, 26026059
- PRNP: ExTRI2 (2 up, 0 down); PMID 22910907, 9600205, 34067472
- PROC: ExTRI2; PMID 32381012
- PROK1: ExTRI2; PMID 19077468
- PROM1: ExTRI2 (18 up, 3 down); PMID 20196115, 9015759, 33576874, 25132272, 31069171, 26556861, 24898317, 35756606 and 11 more
- PRRT2: ExTRI2 (10 up, 0 down); PMID 10771099, 9449622, 11771728, 16525033, 9547591, 12041672, 10492014, 15569609 and 1 more
- PRRX1: ExTRI2 (3 up, 0 down); PMID 36273425, 37261432, 29424489, 19419974, 35475783
- PRRX2 (paired related homeobox 2): ExTRI2 (5 up, 0 down); PMID 26824226, 35405009, 31880857
- PRSS33: ExTRI2; PMID 27791087
- PRTN3: ExTRI2 (2 up, 0 down); PMID 8697616, 9330712
- PSAT1: ExTRI2; PMID 27836973
- PSEN1: ExTRI2 (2 up, 1 down); PMID 10473269, 24399296, 14743470, 9545024
- PSG9: ExTRI2 (2 up, 0 down); PMID 33377651
- PSMB5: ExTRI2; PMID 28807746
- PSMD10: ExTRI2; PMID 28529566
- PSPH: ExTRI2; PMID 27836973
- PTBP1: ExTRI2 (2 up, 0 down); PMID 27897224
- PTBP3: ExTRI2; PMID 35323096
- PTGER1: ExTRI2; PMID 26121313
- PTGES: ExTRI2 (6 up, 0 down); PMID 25327961, 16572115, 27512093, 25352206
- PTGS1: ExTRI2 (7 up, 2 down); PMID 11204739, 9633531, 8872612, 8245000, 9348193, 8280164, 29335583, 11321357 and 2 more
- PTGS2: ExTRI2 (177 up, 36 down); PMID 19837676, 27344616, 30055669, 25544576, 10069452, 23041148, 12237848, 24712567 and 106 more
- PTH: ExTRI2 (4 up, 3 down); PMID 12778847, 20175455, 17024155, 15026366, 2391378, 9509567, 1324161
- PTHLH: ExTRI2 (100 up, 11 down); PMID 11444922, 11590145, 8982748, 11911944, 12379497, 23002206, 18035481, 12747808 and 71 more
- PTK2: ExTRI2 (46 up, 2 down); PMID 21223791, 22710711, 32929353, 34827680, 14637150, 30261900, 19340459, 35332167 and 38 more
- PTK2B: ExTRI2 (10 up, 1 down); PMID 14637150, 15681821, 32274476, 22710711, 28114282, 14576166, 35326667
- PTK7: ExTRI2; PMID 36202326
- PTMA: ExTRI2 (2 up, 0 down); PMID 9525744, 29088825
- PTPN1: ExTRI2 (2 up, 0 down); PMID 26739621, 24123012
- PTPN11: ExTRI2 (5 up, 0 down); PMID 18567806, 30108215, 11236902, 16237056
- PTPN6 (protein tyrosine phosphatase non-receptor type 6): ExTRI2 (4 up, 1 down); PMID 11236902, 18567806, 16237056
- PTPRK: ExTRI2 (17 up, 0 down); PMID 19864455, 8941358, 17720884, 15899872, 25609089, 25378349
- PTPRN: ExTRI2; PMID 8466864
- PTPRU: ExTRI2; PMID 9367850
- PTPRZ1 (protein tyrosine phosphatase receptor type Z1): ExTRI2 (3 up, 0 down); PMID 24519742, 9600379, 15968632
- PVR: ExTRI2; PMID 29926278
- PVT1: ExTRI2; PMID 29280051
- PWAR1: ExTRI2; PMID 37626297
- PWWP2A: ExTRI2 (5 up, 1 down); PMID 37672715, 31719209
- PXN: ExTRI2 (10 up, 0 down); PMID 11753680, 21187463, 35332167, 12595498, 16462766, 21965722, 36398426
- PYCR1: ExTRI2 (2 up, 0 down); PMID 33761308
- RAB18: ExTRI2; PMID 31563421
- RAB3GAP1: ExTRI2; PMID 31563421
- RAC1: ExTRI2 (22 up, 3 down); PMID 16978608, 29620286, 12566226, 29415466, 30423016, 16051607, 23475202, 24495518 and 15 more
- RACK1: ExTRI2 (3 up, 0 down); PMID 23555900, 32064783, 29039466
- RALYL: ExTRI2; PMID 35765089
- RAP1GAP: ExTRI2; PMID 34840979
- RAP2A: ExTRI2; PMID 35538031
- RARA (retinoic acid receptor alpha): ExTRI2 (2 up, 0 down); PMID 8940178
- RARG: ExTRI2 (2 up, 0 down); PMID 8940178
- RARRES1: ExTRI2; PMID 22669512
- RASL11B: ExTRI2; PMID 17628721
- RBFOX2: ExTRI2 (3 up, 0 down); PMID 31241461, 33089214, 21873631
- RBP2 (retinol binding protein 2): ExTRI2; PMID 25974964
- RBPJ: ExTRI2; PMID 30336218
- RCC1: ExTRI2; PMID 20232305
- RECK: ExTRI2 (5 up, 3 down); PMID 18300271, 26247610, 22260435, 18319621, 24691523, 29874120
- REG1B: ExTRI2 (3 up, 0 down); PMID 9016785, 31641222
- RELA: ExTRI2 (9 up, 1 down); PMID 31214773, 28146373, 35163520, 25498897, 31695328, 21220918, 18830930
- RELB: ExTRI2 (2 up, 0 down); PMID 21445088, 20881193
- REN: ExTRI2 (3 up, 0 down); PMID 9931116, 8238382, 10452516, 9892241
- RET: ExTRI2; PMID 23786209
- RETN: ExTRI2 (3 up, 1 down); PMID 22910030, 6552213, 22855443
- RETNLB: ExTRI2 (5 up, 0 down); PMID 30120989, 30827145
- RGCC: ExTRI2 (9 up, 1 down); PMID 21613609, 21990365, 17327222, 28356385, 31601783, 22458379, 18373239, 31250246 and 4 more
- RGMA: ExTRI2 (3 up, 0 down); PMID 29396549, 22582881
- RGS1: ExTRI2 (4 up, 0 down); PMID 37073154, 18453574
- RGS4: ExTRI2; PMID 26284758, 33892733
- RHBDF2 (rhomboid 5 homolog 2): ExTRI2; PMID 28390866
- RHEB: ExTRI2 (2 up, 0 down); PMID 24962339, 29499960, 34880752
- RHOA: ExTRI2 (74 up, 10 down); PMID 25279146, 29206819, 19947919, 31547873, 22433901, 16978608, 27457401, 16707504 and 60 more
- RHOB: ExTRI2 (11 up, 1 down); PMID 19890017, 10085252, 18631173, 22922021, 14580254, 29705334, 21865730, 9545335 and 2 more
- RHOC: ExTRI2 (11 up, 1 down); PMID 25279146, 16750170, 26622610, 30423016, 19838175, 24986540, 27748883
- RHOG: ExTRI2 (2 up, 0 down); PMID 30423016, 29101386
- RHOJ: ExTRI2 (4 up, 1 down); PMID 34249916, 32984327, 34119829
- RICTOR: ExTRI2 (8 up, 0 down); PMID 30004239, 31488543, 36936398, 29499960, 38152335, 22310280, 25162417
- RMDN3 (regulator of microtubule dynamics 3): ExTRI2; PMID 26571030, 17361080
- RND1: ExTRI2; PMID 17639085
- RNF111: ExTRI2, SIGNOR (3 up, 3 down); PMID 14657019, 29652528, 18059455, 20507941
- RNF2: ExTRI2; PMID 35933565
- ROBO1: ExTRI2 (2 up, 1 down); PMID 21664580, 25064463, 17210685, 33236535
- ROCK1: ExTRI2 (12 up, 0 down); PMID 25279146, 37732577, 33597925, 14657354, 22382496, 28123576, 31638991, 30666090
- ROCK2: ExTRI2; PMID 24691315, 29652803, 31710666, 26179216
- RORA: ExTRI2 (3 up, 1 down); PMID 19542449, 20131264, 35605663, 27085379
- RORC: ExTRI2 (5 up, 1 down); PMID 37352327, 29219146, 25605286, 27791279, 22048775, 34447371, 19380824
- RPS27: ExTRI2; PMID 8407955
- RPS6KA1: ExTRI2; PMID 12019309
- RPS6KA3: ExTRI2; PMID 35853487
- RPS6KA5: ExTRI2 (4 up, 0 down); PMID 21106525, 15133024
- RPS6KB1: ExTRI2 (5 up, 3 down); PMID 30896852, 11124802, 10216124, 33841162, 26565025, 27840152, 37143206, 37456776 and 2 more
- RREB1: ExTRI2 (2 up, 0 down); PMID 31915377, 31937917
- RTN4: ExTRI2 (2 up, 0 down); PMID 24606149, 29795235
- RUFY3: ExTRI2; PMID 28089833
- RUNX1: ExTRI2 (13 up, 1 down); PMID 25605286, 19587023, 34376784, 25313057, 19494111, 19917773, 15260889, 35048404 and 9 more
- RUNX2: ExTRI2, GOA, SIGNOR, Pavlidis2021 (61 up, 36 down); PMID 11331591, 16115867, 37140770, 18021172, 34031801, 21236710, 30711170, 11263665 and 78 more
- RUNX3 (RUNX family transcription factor 3): ExTRI2 (12 up, 2 down); PMID 26392314, 14990603, 27308599, 28534977, 29201108, 20442291, 32195247, 26708741 and 19 more
- RXRA: ExTRI2 (3 up, 1 down); PMID 36196456, 8940178, 34458299
- RYR2: ExTRI2 (6 up, 1 down); PMID 25912109, 9709980, 24535220, 9148749, 11673493
- RYR3: ExTRI2 (3 up, 0 down); PMID 9242641, 9148749, 11673493
- S100A10: ExTRI2 (2 up, 0 down); PMID 9230210, 37244460, 9036930
- S100A11 (S100 calcium binding protein A11): ExTRI2 (2 up, 0 down); PMID 15205326, 14766930
- S100A16: ExTRI2; PMID 32094322
- S100A4: ExTRI2 (38 up, 5 down); PMID 29141874, 20489045, 32619136, 25555875, 27347327, 25255886, 30196283, 20592463 and 28 more
- S100A8: ExTRI2 (5 up, 2 down); PMID 15943814, 33389821, 20069132, 26208571, 30558665, 17128264
- S100A9: ExTRI2 (3 up, 0 down); PMID 10722871, 26208571, 30558665, 17128264
- S100B: ExTRI2; PMID 30501829, 30660821
- S1PR1: ExTRI2 (4 up, 1 down); PMID 22960176, 37295666, 29896238, 34815755, 22609227, 34611431
- S1PR2: ExTRI2 (5 up, 0 down); PMID 31648327, 34815755, 26716409, 29615404
- S1PR3 (sphingosine-1-phosphate receptor 3): ExTRI2 (12 up, 0 down); PMID 27856637, 34815755, 34031187, 26716409, 37084874, 22609227, 35491169, 20089836 and 1 more
- S1PR4: ExTRI2 (2 up, 0 down); PMID 34815755, 23913862
- SAA3P: ExTRI2; PMID 7996055
- SACK1H (scaffolding CK1 anchoring protein H): ExTRI2; PMID 32583631
- SALL4: ExTRI2; PMID 36587397
- SAMD3: ExTRI2 (2 up, 0 down); PMID 29570207, 28049506, 31499680
- SAP30L: ExTRI2 (2 up, 0 down); PMID 14680513
- SCD: ExTRI2 (7 up, 0 down); PMID 36970598, 11677241
- SCG5: ExTRI2; PMID 14709802
- SCN5A (sodium voltage-gated channel alpha subunit 5): ExTRI2 (2 up, 0 down); PMID 23393573, 31819138
